Manganese transport protein mntH (mntH, b2392, UniProt P0A769)

Organism: Escherichia coli K-12 MG1655
Location: Cell inner membrane; Multi-pass membrane protein
General function: Involved in transporter activity
Specific function: H(+)-stimulated, highly selective, manganese uptake system. Can also transport cadmium, cobalt, iron, zinc and to a lesser extent nickel and copper. Involved in response to reactive oxygen

Metabolites:
Hydrogen ion; Iron; Manganese

Gene Ontology:
Component: cell part; membrane
Function: transporter activity
Process: establishment of localization; transport

References:
PMID 9278503, PMID 14607838, PMID 15919996, PMID 15630547, PMID 16738553, PMID 10844693, PMID 10712688, PMID 9205837